Pathway figure: S-nitrosoglutathione reductase (GSNOR) deficiency accelerates cardiomyocyte differentiation of induced pluripotent stem cells
Paper: S-nitrosoglutathione reductase (GSNOR) deficiency accelerates cardiomyocyte differentiation of induced pluripotent stem cells. Alessandro G. Salerno, et al. J Cardiovasc Aging. ;1:13. PMC8594875, F8
Possible Homo sapiens genes, matched automatically to the figure's text: NKX2-5, GSK3B, CTNNB1, CDH1

Caption: Schematic diagram of the proposed signaling mechanism that stimulates EMT and cardiomyogenesis. GSNOR loss of function results in GSNO accumulation and increased S-nitrosylation and reduced activity of GSK-3β, a protein that targets Snail/Slug/Twist and β-catenin for degradation through the ubiquitin proteosome pathway. This increased β-catenin and Snail/Slug/Twist represses E-cadherin, promotes β-catenin association with TCL/LEF complexes, augmenting transcription of proliferation, migration, EMT, and other target genes, resulting in elevated levels of Nkx2.5 mRNA levels and accelerating cardiomyogenesis.
